Regulon: Cg0454 regulon
Organism: Corynebacterium kroppenstedtii DSM 44385
Source: RegPrecise 3
Regulator type: Transcription factor
Regulation mode: repressor
Size: 2 genes in 1 operons
Method: comparative genomics reconstruction; positions are relative to the first gene's start codon
Biological process: Multidrug resistance
Regulator family: TetR
Regulator locus tag: ckrop_0577
Regulog: Cg0454 - Corynebacteriaceae

Regulated operons:
- cg0454-cg0455. Sites: TTTCACACAATGCAG at -9 (score 4.5); TTGCACTGAGTGCAG at 25 (score 5.5). Genes: cg0454 (ckrop_0577): Predicted drug resistance transcriptional regulator, TetR family; cg0455 (ckrop_0576): Predicted multidrug:H+ antiporter.
